TAF11: pathway-derived functional interactions
Reactome functional interaction network. Organism: Homo sapiens.

- TAF11 acts on [catalysis, same complex, shared input] ELL, ELL2, ELL3, ICE1, ICE2, INTS1, INTS10, INTS11, INTS12, INTS13, INTS14, INTS2, INTS3, INTS4, INTS5, INTS6, INTS7, INTS8, INTS9, NABP1, NABP2, ZC3H8.
- TAF11 acts on [catalysis] TP53.
- TAF11 is acted on by [activation] PCF11, SSU72, SUPT4H1, SUPT5H.
- TAF11 is acted on by [catalysis, same complex, shared input] CCNH, CDK7, ERCC2, ERCC3, GTF2F1, GTF2F2, GTF2H1, GTF2H2, GTF2H3, GTF2H4, GTF2H5, MNAT1, POLR2A, POLR2B, POLR2C, POLR2D, POLR2E, POLR2F, POLR2G, POLR2H, POLR2I, POLR2J, POLR2K, POLR2L.
- TAF11 is acted on by [expression control] JUND.
- TAF11 is functionally linked, without direction, to [same complex, shared input] CCNK, CCNT1, CCNT2, CDK9, GTF2A1, GTF2A2, GTF2B, GTF2E1, GTF2E2, NCBP1, NCBP2, PHAX, POU2F1, POU2F2, RPAP2, RPRD1A, RPRD1B, RPRD2, SNAPC1, SNAPC2, SNAPC3, SNAPC4, SNAPC5, SP1, SRRT, TBP, ZNF143.
- TAF11 is functionally linked, without direction, to [same complex] TAF1, TAF10, TAF12, TAF13, TAF15, TAF1L, TAF2, TAF3, TAF4, TAF4B, TAF5, TAF6, TAF7, TAF8, TAF9, TAF9B.